Organism: Homo sapiens
Source: PhosphoSitePlus regulatory sites

Modified sites with a known effect (1):
- K520 acetylation: RKTEKEAkTPRELKK | function: protein stabilization | process: autophagy, induced | PMID 28386016

Protein: MAP1S (microtubule associated protein 1S)
Protein type: Apoptosis; Microtubule-binding
UniProt: Q66K74
